Curated chemical-gene interactions, Comparative Toxicogenomics Database
Organism: Rattus norvegicus

The compound results in decreased activity of protein:
- Ache (PMID 25562544)
- Bche (PMID 33497710)

The compound results in increased activity of protein:
- Cat (PMID 25562544)

Effects on cell and tissue processes:
- the compound results in increased action potential propagation, in Brain (PMID 26721196)
- FG 9041 inhibits the reaction [the compound results in increased action potential propagation], in Brain (PMID 26721196)
- Mecamylamine inhibits the reaction [the compound results in increased action potential propagation], in Brain (PMID 26721196)
- the compound results in decreased carboxylesterase activity, in Liver (PMID 33497710)
- the compound results in decreased carboxylesterase activity, in Serum (PMID 33497710)
- the compound results in increased glutathione peroxidase activity, in Brain, Synaptosomes (PMID 25562544)
- the compound results in decreased neuron projection development, in Hippocampus, Neurons, Cells, Cultured (PMID 24561003)
- Melatonin inhibits the reaction [the compound results in decreased neuron projection development], in Hippocampus, Neurons, Cells, Cultured (PMID 24561003)
- phenyl-N-tert-butylnitrone inhibits the reaction [the compound results in decreased neuron projection development], in Hippocampus, Neurons, Cells, Cultured (PMID 24561003)
- S-ethyl glutathione inhibits the reaction [the compound results in decreased neuron projection development], in Hippocampus, Neurons, Cells, Cultured (PMID 24561003)
- the compound results in increased superoxide dismutase activity, in Brain, Synaptosomes (PMID 25562544)

Compound: diazoxon (MeSH C000912)
